# HBO1 complex

Organism: Homo sapiens

## Subunits
Chromatin modification-related protein MEAF6 (MEAF6, UniProt Q9HAF1). Component of the NuA4 histone acetyltransferase complex which is involved in transcriptional activation of select genes principally by acetylation of nucleosomal histone H4 and H2A. This modification may both alter nucleosome - DNA interactions and promote interaction of the modified histones with other proteins which positively regulate transcription. Component of the HBO1 complex which has a histone H4-specific acetyltransferase activity, a reduced activity toward histone H3 and is responsible for the bulk of histone H4 acetylation in vivo. Component of the MOZ/MORF complex which has a histone H3 acetyltransferase activity.
Inhibitor of growth protein 4 (ING4, UniProt Q9UNL4). Component of the HBO1 complex which has a histone H4-specific acetyltransferase activity, a reduced activity toward histone H3 and is responsible for the bulk of histone H4 acetylation in vivo. Through chromatin acetylation it may function in DNA replication. May inhibit tumor progression by modulating the transcriptional output of signaling pathways which regulate cell proliferation. Can suppress brain tumor angiogenesis through transcriptional repression of RELA/NFKB3 target genes when complexed with RELA. May also specifically suppress loss of contact inhibition elicited by activated oncogenes such as MYC. Represses hypoxia inducible factor's (HIF) activity by interacting with HIF prolyl hydroxylase 2 (EGLN1).
Inhibitor of growth protein 5 (ING5, UniProt Q8WYH8). Component of the HBO1 complex which has a histone H4-specific acetyltransferase activity, a reduced activity toward histone H3 and is responsible for the bulk of histone H4 acetylation in vivo. Component of the MOZ/MORF complex which has a histone H3 acetyltransferase activity. Through chromatin acetylation it may regulate DNA replication and may function as a transcriptional coactivator.
Histone acetyltransferase KAT7 (KAT7, UniProt O95251), EC 2.3.1.48. Component of the HBO1 complex which has a histone H4-specific acetyltransferase activity, a reduced activity toward histone H3 and is responsible for the bulk of histone H4 acetylation in vivo. Through chromatin acetylation it may regulate DNA replication and act as a coactivator of TP53-dependent transcription. Specifically represses AR-mediated transcription.
Protein Jade-2 (JADE2, UniProt Q9NQC1). Component of the HBO1 complex which has a histone H4-specific acetyltransferase activity, a reduced activity toward histone H3 and is responsible for the bulk of histone H4 acetylation in vivo.
Protein Jade-3 (JADE3, UniProt Q92613). Component of the HBO1 complex which has a histone H4-specific acetyltransferase activity, a reduced activity toward histone H3 and is responsible for the bulk of histone H4 acetylation in vivo.
Protein Jade-1 (JADE1, UniProt Q6IE81). Component of the HBO1 complex which has a histone H4-specific acetyltransferase activity, a reduced activity toward histone H3 and is responsible for the bulk of histone H4 acetylation in vivo. Transcriptional coactivator, it may also promote acetylation of nucleosomal histone H4 by KAT5. Promotes apoptosis. May act as a renal tumor suppressor.